Cav2.1 P/Q pore forming alpha 1A subunit (gene CACNA1A, UniProt A8Y828, BMDBP02827)

Organism: Bos taurus
Type: enzyme
General function: Involved in voltage-gated calcium channel activity

Associated metabolites
Calcium